Biosynthesis of rebeccamycin in Lechevalieria aerocolonigenes

Organism: Lechevalieria aerocolonigenes (NCBI taxon 68170)
Biosynthetic class: other ('Alkaloid')
Locus: AB090952.1. Evidence linking the locus to the compound: Enzymatic assays
Annotation: completeness complete, quality questionable.

Compounds
- rebeccamycin: C27H21Cl2N3O7, 569.0757 Da; moieties 11,11'-dichlorochromopyrrolic acid, 7-chloro-tryptophan, Indole group, indolocarbazole; SMILES CO[C@@H]1[C@H](O[C@H]([C@@H]([C@H]1O)O)N2C3=C(C=CC=C3Cl)C4=C5C(=C6C7=C(C(=CC=C7)Cl)NC6=C42)C(=O)NC5=O)CO; bioactivity: antibacterial, antifungal, cytotoxic; database ids npatlas:NPA08169, pubchem:73110

Genes, in cluster order
- BAC10669.1: putative regulatory protein. predicted role: regulatory
- BAC10670.1: putative dipeptidease
- BAC10671.1: putative esterase
- BAC10672.1: hypothetical protein
- rebG (BAC10673.1): N-glycosyltransferase. predicted role: biosynthetic, additional; domains MGT
- rebO (BAC10674.1): putative L-amino acid oxidase protein
- rebD (BAC10675.1): putative tryptophan metabolite protein. predicted role: biosynthetic; domains indsynth
- rebC (BAC10676.1): putative FAD-monooxygenase. predicted role: biosynthetic, additional
- rebP (BAC10677.1): putative cytochrome P450. predicted role: biosynthetic, additional; domains p450
- rebM (BAC10678.1): putative D-glucose O-methyltransferase. predicted role: biosynthetic, additional; domain order oMT
- rebR (BAC10679.1): putative regulatory protein. predicted role: regulatory
- rebF (BAC10680.1): putative NADH oxidoreductase. predicted role: biosynthetic, additional
- rebU (BAC10681.1): putative membrane transporter protein. predicted role: transport
- rebH (BAC10682.1): putative halogenase of tryptophan. predicted role: biosynthetic, additional; domains Trp_halogenase, DAO
- rebT (BAC10683.1): putative translocase protein. predicted role: transport
- BAC10684.1: hypothetical transcriptional regulator protein. predicted role: regulatory

References: PMID 15743957, PMID 11983340, PMID 12617516, PMID 12619684, PMID 14763561